Pathway: lipoprotein biosynthesis (diacylglyceryl transfer)
Organism: Bradyrhizobium diazoefficiens (strain JCM 10833 / BCRC 13528 / IAM 13628 / NBRC 14792 / USDA 110)

Class: Protein modification

Member: Phosphatidylglycerol--prolipoprotein diacylglyceryl transferase, gene lgt (blr7444), UniProt Q89DJ5, EC 2.5.1.145
  L-cysteinyl-[prolipoprotein] + a 1,2-diacyl-sn-glycero-3-phospho-(1'-sn-glycerol) = an S-1,2-diacyl-sn-glyceryl-L-cysteinyl-[prolipoprotein] + sn-glycerol 1-phosphate + H(+) [RHEA:56712]
  Location: Cell inner membrane; Multi-pass membrane protein
  Function: Catalyzes the transfer of the diacylglyceryl group from phosphatidylglycerol to the sulfhydryl group of the N-terminal cysteine of a prolipoprotein, the first step in the formation of mature lipoproteins.
  Evidence for the pathway: by sequence model
